# References for The VciB Ferric Iron Reductase (VciB) Family (TC 5.B.10)

Peng, E.D. and S.M. Payne. (2017). Vibrio cholerae VciB mediates iron reduction. J. Bacteriol. [Epub: Ahead of Print]